an L-prolyl-[RedO prolyl-carrier protein] (cpd48922) in ModelSEED biochemistry

formula C19H34N4O9PR2S, charge 1; SMILES *[NH2+][C@@H](COP(=O)([O-])OCC(C)(C)[C@@H](O)C(=O)NCCC(=O)NCCSC(=O)[C@@H]1CCC[NH2+]1)C(*)=O

Synonyms: RedO-S-prolyl-2-carboxyl thioester; [RedO prolyl-carrier protein]-prolyl-2-carboxyl thioester

MetaCyc RedO-L-proline

Formed in:
- ATP + L-Proline + a holo-[RedO prolyl-carrier protein] <=> PPi + AMP + an L-prolyl-[RedO prolyl-carrier protein] (rxn57766)
Consumed in:
- 2 ETF-Oxidized + an L-prolyl-[RedO prolyl-carrier protein] <=> H+ + 2 ETF-Reduced + a 1H-pyrrole-2-carbonyl-[RedO prolyl-carrier protein] (rxn59386)